Reaction: 10 NADH + 11 acetyl-CoA + 9 FADH2 + 28 H(+) = 9 FAD + 10 CoA + (11Z)-docosenoyl-CoA(4-) + 10 NAD(+) + 10 H2O
Mass and charge balanced.
Compounds:
- NADH (MNXM10; chebi:57945), C21H27N7O14P2, charge -2, SMILES NC(=O)C1=CN([C@@H]2O[C@H](COP(=O)([O-])OP(=O)([O-])OC[C@H]3O[C@@H](N4C=NC5=C4N=CN=C5N)[C@H](O)[C@@H]3O)[C@@H](O)[C@H]2O)C=CC1
- acetyl-CoA (MNXM1104266; chebi:57288), C23H34N7O17P3S, charge -4, SMILES CC(=O)SCCNC(=O)CCNC(=O)[C@H](O)C(C)(C)COP(=O)([O-])OP(=O)([O-])OC[C@H]1O[C@@H](N2C=NC3=C2N=CN=C3N)[C@H](O)[C@@H]1OP(=O)([O-])[O-]
- FADH2 (MNXM1105762; chebi:58307), C27H33N9O15P2, charge -2, SMILES CC1=CC2=C(C=C1C)N(C[C@H](O)[C@H](O)[C@H](O)COP(=O)([O-])OP(=O)([O-])OC[C@H]1O[C@@H](N3C=NC4=C3N=CN=C4N)[C@H](O)[C@@H]1O)C1=C(N2)C(=O)NC(=O)N1
- H(+) (MNXM1; mnx:PROTON), H, charge 1, SMILES [H+]
- FAD (MNXM1364149; chebi:57692), C27H33N9O15P2, charge 0, SMILES CC1=CC2=C(C=C1C)N(C[C@H](O)[C@H](O)[C@H](O)COP(=O)(O)OP(=O)(O)OC[C@H]1O[C@@H](N3C=NC4=C3N=CN=C4N)[C@H](O)[C@@H]1O)C1=NC(=O)NC(=O)C1=N2
- CoA (MNXM727276; chebi:57287), C21H32N7O16P3S, charge -4, SMILES CC(C)(COP(=O)([O-])OP(=O)([O-])OC[C@H]1O[C@@H](N2C=NC3=C2N=CN=C3N)[C@H](O)[C@@H]1OP(=O)([O-])[O-])[C@@H](O)C(=O)NCCC(=O)NCCS
- (11Z)-docosenoyl-CoA(4-) (MNXM744510; chebi:232625), C43H72N7O17P3S, charge -4, SMILES CCCCCCCCCC/C=C\CCCCCCCCCC(=O)SCCNC(=O)CCNC(=O)[C@H](O)C(C)(C)COP(=O)([O-])OP(=O)([O-])OC[C@H]1O[C@@H](N2C=NC3=C2N=CN=C3N)[C@H](O)[C@@H]1OP(=O)([O-])[O-]
- NAD(+) (MNXM8; chebi:57540), C21H26N7O14P2, charge -1, SMILES NC(=O)C1=CC=C[N+]([C@@H]2O[C@H](COP(=O)([O-])OP(=O)([O-])OC[C@H]3O[C@@H](N4C=NC5=C4N=CN=C5N)[C@H](O)[C@@H]3O)[C@@H](O)[C@H]2O)=C1
- H2O (WATER; mnx:WATER), H2O, charge 0, SMILES [H]O[H]

The same reaction in each source database:
- BiGG: 11 Acetyl-CoA + 9 Flavin adenine dinucleotide reduced + 10 H+ + 10 Nicotinamide adenine dinucleotide - reduced = 10 Coenzyme A + 9 Flavin adenine dinucleotide oxidized + 10 H2O H2O + 10 Nicotinamide adenine dinucleotide + 11Z-Docosenoyl Coenzyme A

Names: Enoyl Coenzyme A Hydratase

Source identifiers: BiGG HMR_3416
MetaNetX MNXR158692
